Organism: Chloroflexus aurantiacus (strain ATCC 29366 / DSM 635 / J-10-fl)

Sub-pathway: O-acetyl-L-homoserine from L-homoserine
Step 1 of 1: Homoserine O-acetyltransferase, gene metXA (Caur_3472), UniProt A9WKM8, EC 2.3.1.31
  L-homoserine + acetyl-CoA = O-acetyl-L-homoserine + CoA [RHEA:13701] PMID:28581482
  Location: Cytoplasm
  Function: Transfers an acetyl group from acetyl-CoA to L-homoserine, forming acetyl-L-homoserine.
  Evidence for the pathway: by sequence model

Pathway: L-methionine biosynthesis via de novo pathway (amino-acid biosynthesis) in Chloroflexus aurantiacus (strain ATCC 29366 / DSM 635 / J-10-fl).
